MNXR174039: FabF

Reaction: O-(S-3-oxo-(11Z)-octadecenoylpantetheine-4'-phosphoryl)-L-serine residue + CO2 + ACP = O-(S-9Z-hexadecenoylpantetheine-4'-phosphoryl)-L-serine residue + Malonyl-acyl-carrierprotein-
Not balanced or not checked.
EC numbers: 2.3.1.179 (beta-ketoacyl-[acyl-carrier-protein] synthase II)

The same reaction in each source database:
- ModelSEED rxn17469 (FabF; (Z)-hexadec-11-enoyl-[acyl-carrier protein]:malonyl-[acyl-carrier protein] C-acyltransferase (decarboxylating); (Z)-hexadec-11-enoyl-[acyl-carrier-protein]:malonyl-[acyl-carrier-protein] C-acyltransferase (decarboxylating); 2.3.1.179-RXN.c; 3-oxoacyl-acyl carrier protein synthase I; KAS II; KASII; beta-ketoacyl-ACP synthase II; beta-ketoacyl-acyl-carrier-protein synthase II): Malonyl-acyl-carrierprotein- + Palmitoleoyl-ACPs = CO2 + ACP + 3-oxo-cis-vaccenoyl-ACPs
